Galnt7: innate immunity interactions
Curated in InnateDB. Organism: Mus musculus.

- Stat4 interacts with Galnt7 (transcriptional regulation; Galnt7 dna). chromatin immunoprecipitation array, CD4-positive helper T cell, PMID 19710469